Relations of Homo sapiens MT-CO2 in Comparative Toxicogenomics Database, through Pathway Commons
This database curates links between chemicals and genes. Its gene-to-gene pairs are inferred by rule, often only because both genes are linked to the same chemical, so the cited papers may not show a direct effect.

MT-CO2 has its state changed by AQP7 [PMID 11972053, 32406909]; AQP9 [PMID 11972053, 19341753, 32406909]; AS3MT [PMID 28537708, 32406909]; CTSL [PMID 23968587, 32406909]; GSTO1 [PMID 16930657, 32406909]; PNP [PMID 12928150, 19248796, 32406909]; SLCO1B1 [PMID 16479312, 32406909].
MT-CO2 is affected by arsenite(3-) [PMID 32406909]; doxorubicin [PMID 16278810]; ribonucleotide.
MT-CO2 is in a complex with G3BP1.